Curated chemical-gene interactions, Comparative Toxicogenomics Database
Organism: Mus musculus

Interactions in context:
- [Dietary Fats co-treated with the compound] results in increased expression of ACACA mRNA (PMID 28611668)
- Rosiglitazone promotes the reaction [[Dietary Fats co-treated with the compound] results in increased expression of ACACA mRNA] (PMID 28611668)
- [INT 131 co-treated with Dietary Fats co-treated with the compound] results in increased expression of ACADM mRNA (PMID 28611668)
- [Dietary Fats co-treated with the compound] results in increased expression of ADGRE1 mRNA (PMID 28611668)
- INT 131 inhibits the reaction [[Dietary Fats co-treated with the compound] results in increased expression of ADGRE1 mRNA] (PMID 28611668)
- Rosiglitazone inhibits the reaction [[Dietary Fats co-treated with the compound] results in increased expression of ADGRE1 mRNA] (PMID 28611668)
- [Dietary Fats co-treated with the compound] results in decreased expression of ADIPOQ mRNA (PMID 28611668)
- [INT 131 co-treated with Dietary Fats co-treated with the compound] results in increased expression of ADIPOQ protein (PMID 28611668)
- INT 131 inhibits the reaction [[Dietary Fats co-treated with the compound] results in decreased expression of ADIPOQ mRNA] (PMID 28611668)
- [Rosiglitazone co-treated with Dietary Fats co-treated with the compound] results in increased expression of ADIPOQ protein (PMID 28611668)
- Rosiglitazone inhibits the reaction [[Dietary Fats co-treated with the compound] results in decreased expression of ADIPOQ mRNA] (PMID 28611668)
- [the compound co-treated with Dietary Fats co-treated with Streptozocin] results in decreased phosphorylation of AKT1 protein (PMID 31743741)
- Metformin inhibits the reaction [[the compound co-treated with Dietary Fats co-treated with Streptozocin] results in decreased phosphorylation of AKT1 protein] (PMID 31743741)
- perilla seed oil inhibits the reaction [[the compound co-treated with Dietary Fats co-treated with Streptozocin] results in decreased phosphorylation of AKT1 protein] (PMID 31743741)
- Diethylhexyl Phthalate promotes the reaction [[Streptozocin co-treated with Dietary Fats co-treated with the compound] results in increased expression of AVP mRNA] (PMID 32303808)
- [Streptozocin co-treated with Dietary Fats co-treated with the compound] results in increased expression of AVP mRNA (PMID 32303808)
- Diethylhexyl Phthalate promotes the reaction [[Streptozocin co-treated with Dietary Fats co-treated with the compound] results in increased expression of CALM1 protein] (PMID 32303808)
- [Streptozocin co-treated with Dietary Fats co-treated with the compound] results in increased expression of CALM1 protein (PMID 32303808)
- [Dietary Fats co-treated with the compound] results in increased expression of CCL2 mRNA (PMID 28611668)
- [Dietary Fats co-treated with the compound] results in increased expression of CCL2 protein (PMID 28611668)
- INT 131 inhibits the reaction [[Dietary Fats co-treated with the compound] results in increased expression of CCL2 mRNA] (PMID 28611668)
- INT 131 inhibits the reaction [[Dietary Fats co-treated with the compound] results in increased expression of CCL2 protein] (PMID 28611668)
- Rosiglitazone inhibits the reaction [[Dietary Fats co-treated with the compound] results in increased expression of CCL2 mRNA] (PMID 28611668)
- Rosiglitazone inhibits the reaction [[Dietary Fats co-treated with the compound] results in increased expression of CCL2 protein] (PMID 28611668)
- [Dietary Fats co-treated with the compound] results in increased expression of CD36 mRNA (PMID 28611668)
- [INT 131 co-treated with Dietary Fats co-treated with the compound] results in increased expression of CD36 mRNA (PMID 28611668)
- INT 131 promotes the reaction [[Dietary Fats co-treated with the compound] results in increased expression of CD36 mRNA] (PMID 28611668)
- [Rosiglitazone co-treated with Dietary Fats co-treated with the compound] results in increased expression of CD36 mRNA (PMID 28611668)
- Rosiglitazone promotes the reaction [[Dietary Fats co-treated with the compound] results in increased expression of CD36 mRNA] (PMID 28611668)
- [Dietary Fats co-treated with the compound] results in decreased expression of CD68 mRNA (PMID 28611668)
- INT 131 inhibits the reaction [[Dietary Fats co-treated with the compound] results in decreased expression of CD68 mRNA] (PMID 28611668)
- [Dietary Fats co-treated with the compound] results in decreased expression of CFD mRNA (PMID 28611668)
- [INT 131 co-treated with Dietary Fats co-treated with the compound] results in increased expression of CFD mRNA (PMID 28611668)
- INT 131 promotes the reaction [[Dietary Fats co-treated with the compound] results in decreased expression of CFD mRNA] (PMID 28611668)
- [Rosiglitazone co-treated with Dietary Fats co-treated with the compound] results in increased expression of CFD mRNA (PMID 28611668)
- Rosiglitazone promotes the reaction [[Dietary Fats co-treated with the compound] results in decreased expression of CFD mRNA] (PMID 28611668)
- [Dietary Fats co-treated with the compound] results in decreased expression of CIDEA mRNA (PMID 28611668)
- [INT 131 co-treated with Dietary Fats co-treated with the compound] results in increased expression of CIDEA mRNA (PMID 28611668)
- INT 131 inhibits the reaction [[Dietary Fats co-treated with the compound] results in decreased expression of CIDEA mRNA] (PMID 28611668)
- Rosiglitazone affects the reaction [[Dietary Fats co-treated with the compound] results in decreased expression of CIDEA mRNA] (PMID 28611668)
- [Rosiglitazone co-treated with Dietary Fats co-treated with the compound] results in increased expression of CIDEA mRNA (PMID 28611668)
- [Rosiglitazone co-treated with Dietary Fats co-treated with the compound] results in increased expression of CIDEC mRNA (PMID 28611668)
- [Dietary Fats co-treated with the compound] results in decreased expression of COX2 mRNA (PMID 28611668)
- INT 131 inhibits the reaction [[Dietary Fats co-treated with the compound] results in decreased expression of COX2 mRNA] (PMID 28611668)
- Rosiglitazone inhibits the reaction [[Dietary Fats co-treated with the compound] results in decreased expression of COX2 mRNA] (PMID 28611668)
- [INT 131 co-treated with Dietary Fats co-treated with the compound] results in increased expression of COX7A1 mRNA (PMID 28611668)
- [Rosiglitazone co-treated with Dietary Fats co-treated with the compound] results in increased expression of COX7A1 mRNA (PMID 28611668)
- [INT 131 co-treated with Dietary Fats co-treated with the compound] results in increased expression of COX8B mRNA (PMID 28611668)
- [Rosiglitazone co-treated with Dietary Fats co-treated with the compound] results in increased expression of COX8B mRNA (PMID 28611668)
- [Dietary Fats co-treated with the compound] results in decreased expression of CPT1B mRNA (PMID 28611668)
- [INT 131 co-treated with Dietary Fats co-treated with the compound] results in increased expression of CPT1B mRNA (PMID 28611668)
- INT 131 inhibits the reaction [[Dietary Fats co-treated with the compound] results in decreased expression of CPT1B mRNA] (PMID 28611668)
- [Rosiglitazone co-treated with Dietary Fats co-treated with the compound] results in increased expression of CPT1B mRNA (PMID 28611668)
- Rosiglitazone inhibits the reaction [[Dietary Fats co-treated with the compound] results in decreased expression of CPT1B mRNA] (PMID 28611668)
- [Dietary Fats co-treated with the compound] results in decreased expression of CYCS mRNA (PMID 28611668)
- [INT 131 co-treated with Dietary Fats co-treated with the compound] results in increased expression of CYCS mRNA (PMID 28611668)
- INT 131 inhibits the reaction [[Dietary Fats co-treated with the compound] results in decreased expression of CYCS mRNA] (PMID 28611668)
- [Dietary Fats co-treated with the compound] results in decreased expression of ELOVL3 mRNA (PMID 28611668)
- INT 131 inhibits the reaction [[Dietary Fats co-treated with the compound] results in decreased expression of ELOVL3 mRNA] (PMID 28611668)
- [Rosiglitazone co-treated with Dietary Fats co-treated with the compound] results in increased expression of ELOVL3 mRNA (PMID 28611668)
- Rosiglitazone inhibits the reaction [[Dietary Fats co-treated with the compound] results in decreased expression of ELOVL3 mRNA] (PMID 28611668)
- [Dietary Fats co-treated with the compound] results in increased expression of FABP4 protein (PMID 28611668)
- [INT 131 co-treated with Dietary Fats co-treated with the compound] results in increased expression of FABP4 mRNA (PMID 28611668)
- INT 131 inhibits the reaction [[Dietary Fats co-treated with the compound] results in increased expression of FABP4 mRNA] (PMID 28611668)
- [Rosiglitazone co-treated with Dietary Fats co-treated with the compound] results in increased expression of FABP4 mRNA (PMID 28611668)
- Rosiglitazone inhibits the reaction [[Dietary Fats co-treated with the compound] results in increased expression of FABP4 mRNA] (PMID 28611668)
- Diethylhexyl Phthalate promotes the reaction [[Streptozocin co-treated with Dietary Fats co-treated with the compound] results in increased expression of FGF17 mRNA] (PMID 32303808)
- [Streptozocin co-treated with Dietary Fats co-treated with the compound] results in increased expression of FGF17 mRNA (PMID 32303808)
- Diethylhexyl Phthalate promotes the reaction [[Streptozocin co-treated with Dietary Fats co-treated with the compound] results in decreased expression of GABRR1 mRNA] (PMID 32303808)
- [Streptozocin co-treated with Dietary Fats co-treated with the compound] results in decreased expression of GABRR1 mRNA (PMID 32303808)
- [the compound co-treated with Dietary Fats co-treated with Streptozocin] results in increased expression of GPT protein (PMID 31743741)
- Metformin inhibits the reaction [[the compound co-treated with Dietary Fats co-treated with Streptozocin] results in increased expression of GPT protein] (PMID 31743741)
- perilla seed oil inhibits the reaction [[the compound co-treated with Dietary Fats co-treated with Streptozocin] results in increased expression of GPT protein] (PMID 31743741)
- [Dietary Fats co-treated with the compound] results in increased expression of IL6 protein (PMID 28611668)
- [INT 131 co-treated with Dietary Fats co-treated with the compound] results in decreased expression of IL6 mRNA (PMID 28611668)
- INT 131 inhibits the reaction [[Dietary Fats co-treated with the compound] results in increased expression of IL6 protein] (PMID 28611668)
- [Rosiglitazone co-treated with Dietary Fats co-treated with the compound] results in decreased expression of IL6 mRNA (PMID 28611668)
- Rosiglitazone inhibits the reaction [[Dietary Fats co-treated with the compound] results in increased expression of IL6 protein] (PMID 28611668)
- [Rosiglitazone co-treated with Dietary Fats co-treated with the compound] results in decreased expression of INSIG1 mRNA (PMID 28611668)
- [the compound co-treated with Dietary Fats co-treated with Streptozocin] results in decreased phosphorylation of IRS1 protein (PMID 31743741)
- Metformin promotes the reaction [[the compound co-treated with Dietary Fats co-treated with Streptozocin] results in decreased phosphorylation of IRS1 protein] (PMID 31743741)
- perilla seed oil inhibits the reaction [[the compound co-treated with Dietary Fats co-treated with Streptozocin] results in decreased phosphorylation of IRS1 protein] (PMID 31743741)
- [Dietary Fats co-treated with the compound] results in decreased expression of LPL mRNA (PMID 28611668)
- INT 131 inhibits the reaction [[Dietary Fats co-treated with the compound] results in decreased expression of LPL mRNA] (PMID 28611668)
- Diethylhexyl Phthalate promotes the reaction [[Streptozocin co-treated with Dietary Fats co-treated with the compound] results in decreased expression of and results in decreased phosphorylation of MAPK1 protein] (PMID 32303808)
- Diethylhexyl Phthalate promotes the reaction [[Streptozocin co-treated with Dietary Fats co-treated with the compound] results in decreased phosphorylation of MAPK1 protein] (PMID 32303808)
- [Streptozocin co-treated with Dietary Fats co-treated with the compound] results in decreased expression of and results in decreased phosphorylation of MAPK1 protein (PMID 32303808)
- [Streptozocin co-treated with Dietary Fats co-treated with the compound] results in decreased phosphorylation of MAPK1 protein (PMID 32303808)
- Diethylhexyl Phthalate promotes the reaction [[Streptozocin co-treated with Dietary Fats co-treated with the compound] results in decreased phosphorylation of MAPK3 protein] (PMID 32303808)
- [Streptozocin co-treated with Dietary Fats co-treated with the compound] results in decreased phosphorylation of MAPK3 protein (PMID 32303808)
- Diethylhexyl Phthalate promotes the reaction [[Streptozocin co-treated with Dietary Fats co-treated with the compound] results in decreased expression of PAX8 mRNA] (PMID 32303808)
- [Streptozocin co-treated with Dietary Fats co-treated with the compound] results in decreased expression of PAX8 mRNA (PMID 32303808)
- [Dietary Fats co-treated with the compound] results in decreased expression of PCK1 mRNA (PMID 28611668)
- Rosiglitazone promotes the reaction [[Dietary Fats co-treated with the compound] results in decreased expression of PCK1 mRNA] (PMID 28611668)
- [Dietary Fats co-treated with the compound] promotes the reaction [AQ28A compound analog binds to PDE10A protein] (PMID 27247380)
- [Rosiglitazone co-treated with Dietary Fats co-treated with the compound] results in increased expression of PDK4 mRNA (PMID 28611668)
- [Dietary Fats co-treated with the compound] results in decreased expression of PNPLA2 mRNA (PMID 28611668)
- INT 131 inhibits the reaction [[Dietary Fats co-treated with the compound] results in decreased expression of PNPLA2 mRNA] (PMID 28611668)
- Rosiglitazone inhibits the reaction [[Dietary Fats co-treated with the compound] results in decreased expression of PNPLA2 mRNA] (PMID 28611668)
- [INT 131 co-treated with Dietary Fats co-treated with the compound] results in increased expression of PRDM16 protein (PMID 28611668)
- [Rosiglitazone co-treated with Dietary Fats co-treated with the compound] results in increased expression of PRDM16 protein (PMID 28611668)
- Diethylhexyl Phthalate promotes the reaction [[Streptozocin co-treated with Dietary Fats co-treated with the compound] results in decreased phosphorylation of PRKACA protein] (PMID 32303808)
- [Streptozocin co-treated with Dietary Fats co-treated with the compound] results in decreased phosphorylation of PRKACA protein (PMID 32303808)
- [the compound co-treated with Dietary Fats co-treated with Streptozocin] results in decreased expression of SLC2A4 protein (PMID 31743741)
- [INT 131 co-treated with Dietary Fats co-treated with the compound] results in increased expression of SLC2A4 mRNA (PMID 28611668)
- Metformin inhibits the reaction [[the compound co-treated with Dietary Fats co-treated with Streptozocin] results in decreased expression of SLC2A4 protein] (PMID 31743741)
- Diethylhexyl Phthalate promotes the reaction [[Streptozocin co-treated with Dietary Fats co-treated with the compound] results in decreased activity of SLC6A4 protein] (PMID 32303808)
- Diethylhexyl Phthalate promotes the reaction [[Streptozocin co-treated with Dietary Fats co-treated with the compound] results in decreased expression of SLC6A4 mRNA] (PMID 32303808)
- [Streptozocin co-treated with Dietary Fats co-treated with the compound] results in decreased activity of SLC6A4 protein (PMID 32303808)
- [Streptozocin co-treated with Dietary Fats co-treated with the compound] results in decreased expression of SLC6A4 mRNA (PMID 32303808)
- [the compound co-treated with Dietary Fats co-treated with Streptozocin] results in decreased expression of and results in decreased phosphorylation of TBC1D4 protein (PMID 31743741)
- Metformin inhibits the reaction [[the compound co-treated with Dietary Fats co-treated with Streptozocin] results in decreased phosphorylation of TBC1D4 protein] (PMID 31743741)
- perilla seed oil inhibits the reaction [[the compound co-treated with Dietary Fats co-treated with Streptozocin] results in decreased phosphorylation of TBC1D4 protein] (PMID 31743741)
- [Dietary Fats co-treated with the compound] results in decreased expression of TFAM mRNA (PMID 28611668)
- INT 131 inhibits the reaction [[Dietary Fats co-treated with the compound] results in decreased expression of TFAM mRNA] (PMID 28611668)
- Rosiglitazone inhibits the reaction [[Dietary Fats co-treated with the compound] results in decreased expression of TFAM mRNA] (PMID 28611668)
- [Dietary Fats co-treated with the compound] results in decreased expression of TNF mRNA (PMID 28611668)
- [INT 131 co-treated with Dietary Fats co-treated with the compound] results in decreased expression of TNF mRNA (PMID 28611668)
- INT 131 promotes the reaction [[Dietary Fats co-treated with the compound] results in decreased expression of TNF mRNA] (PMID 28611668)
- [Rosiglitazone co-treated with Dietary Fats co-treated with the compound] results in decreased expression of TNF mRNA (PMID 28611668)
- Rosiglitazone promotes the reaction [[Dietary Fats co-treated with the compound] results in decreased expression of TNF mRNA] (PMID 28611668)
- Diethylhexyl Phthalate promotes the reaction [[Streptozocin co-treated with Dietary Fats co-treated with the compound] results in decreased expression of TPH2 mRNA] (PMID 32303808)
- [Streptozocin co-treated with Dietary Fats co-treated with the compound] results in decreased expression of TPH2 mRNA (PMID 32303808)
- [Dietary Fats co-treated with the compound] results in decreased expression of UCP1 mRNA (PMID 28611668)
- [INT 131 co-treated with Dietary Fats co-treated with the compound] results in increased expression of UCP1 mRNA (PMID 28611668)
- INT 131 inhibits the reaction [[Dietary Fats co-treated with the compound] results in decreased expression of UCP1 mRNA] (PMID 28611668)
- [Rosiglitazone co-treated with Dietary Fats co-treated with the compound] results in increased expression of UCP1 mRNA (PMID 28611668)
- Rosiglitazone inhibits the reaction [[Dietary Fats co-treated with the compound] results in decreased expression of UCP1 mRNA] (PMID 28611668)

Effects on cell and tissue processes:
- [the compound co-treated with Dietary Fats co-treated with Streptozocin] affects biological process involved in symbiotic interaction, in Intestines (PMID 31743741)
- perilla seed oil affects the reaction [[the compound co-treated with Dietary Fats co-treated with Streptozocin] affects biological process involved in symbiotic interaction], in Intestines (PMID 31743741)
- Diethylhexyl Phthalate promotes the reaction [[[Streptozocin co-treated with Dietary Fats co-treated with the compound] affects calcium ion homeostasis] which results in increased abundance of Calcium], in Brain (PMID 32303808)
- [Streptozocin co-treated with Dietary Fats co-treated with the compound] affects calcium ion homeostasis, in Brain (PMID 32303808)
- [[Streptozocin co-treated with Dietary Fats co-treated with the compound] affects calcium ion homeostasis] which results in increased abundance of Calcium, in Brain (PMID 32303808)
- Diethylhexyl Phthalate promotes the reaction [[[Streptozocin co-treated with Dietary Fats co-treated with the compound] affects cAMP metabolic process] which results in decreased abundance of Cyclic AMP], in Brain (PMID 32303808)
- [Streptozocin co-treated with Dietary Fats co-treated with the compound] affects cAMP metabolic process, in Brain (PMID 32303808)
- [[Streptozocin co-treated with Dietary Fats co-treated with the compound] affects cAMP metabolic process] which results in decreased abundance of Cyclic AMP, in Brain (PMID 32303808)
- [Dietary Fats co-treated with the compound] results in increased cholesterol biosynthetic process, in Liver (PMID 28611668)
- [the compound co-treated with Dietary Fats co-treated with Streptozocin] results in increased cholesterol biosynthetic process, in Serum (PMID 31743741)
- [[the compound co-treated with Dietary Fats co-treated with Streptozocin] results in increased cholesterol biosynthetic process] which results in increased abundance of Cholesterol, in Serum (PMID 31743741)
- INT 131 inhibits the reaction [[Dietary Fats co-treated with the compound] results in increased cholesterol biosynthetic process], in Liver (PMID 28611668)
- Metformin inhibits the reaction [[[the compound co-treated with Dietary Fats co-treated with Streptozocin] results in increased cholesterol biosynthetic process] which results in increased abundance of Cholesterol], in Serum (PMID 31743741)
- perilla seed oil inhibits the reaction [[[the compound co-treated with Dietary Fats co-treated with Streptozocin] results in increased cholesterol biosynthetic process] which results in increased abundance of Cholesterol], in Serum (PMID 31743741)
- Rosiglitazone inhibits the reaction [[Dietary Fats co-treated with the compound] results in increased cholesterol biosynthetic process], in Liver (PMID 28611668)
- Diethylhexyl Phthalate promotes the reaction [[[Streptozocin co-treated with Dietary Fats co-treated with the compound] affects gamma-aminobutyric acid metabolic process] which results in decreased abundance of gamma-Aminobutyric Acid], in Brain (PMID 32303808)
- [Streptozocin co-treated with Dietary Fats co-treated with the compound] affects gamma-aminobutyric acid metabolic process, in Brain (PMID 32303808)
- [[Streptozocin co-treated with Dietary Fats co-treated with the compound] affects gamma-aminobutyric acid metabolic process] which results in decreased abundance of gamma-Aminobutyric Acid, in Brain (PMID 32303808)
- Diethylhexyl Phthalate promotes the reaction [[Streptozocin co-treated with Dietary Fats co-treated with the compound] results in decreased glutathione peroxidase activity], in Brain (PMID 32303808)
- [Streptozocin co-treated with Dietary Fats co-treated with the compound] results in decreased glutathione peroxidase activity, in Brain (PMID 32303808)
- [the compound co-treated with Dietary Fats co-treated with Streptozocin] results in increased inflammatory response, in Liver (PMID 31743741)
- perilla seed oil inhibits the reaction [[the compound co-treated with Dietary Fats co-treated with Streptozocin] results in increased inflammatory response], in Liver (PMID 31743741)
- [the compound co-treated with Dietary Fats co-treated with Streptozocin] results in increased lipid droplet formation, in Liver (PMID 31743741)
- [the compound co-treated with Dietary Fats co-treated with Streptozocin] results in increased lipid droplet formation, in Muscle, Skeletal (PMID 31743741)
- perilla seed oil inhibits the reaction [[the compound co-treated with Dietary Fats co-treated with Streptozocin] results in increased lipid droplet formation], in Liver (PMID 31743741)
- perilla seed oil inhibits the reaction [[the compound co-treated with Dietary Fats co-treated with Streptozocin] results in increased lipid droplet formation], in Muscle, Skeletal (PMID 31743741)
- [Dietary Fats co-treated with the compound] results in increased positive regulation of cell size, in Adipose Tissue, Brown (PMID 28611668)
- [Dietary Fats co-treated with the compound] results in increased positive regulation of cell size, in Subcutaneous Fat, Adipose Tissue, White (PMID 28611668)
- INT 131 inhibits the reaction [[Dietary Fats co-treated with the compound] results in increased positive regulation of cell size], in Subcutaneous Fat, Adipose Tissue, White (PMID 28611668)
- INT 131 promotes the reaction [[Dietary Fats co-treated with the compound] results in increased positive regulation of cell size], in Adipose Tissue, Brown (PMID 28611668)
- Rosiglitazone inhibits the reaction [[Dietary Fats co-treated with the compound] results in increased positive regulation of cell size], in Subcutaneous Fat, Adipose Tissue, White (PMID 28611668)
- Rosiglitazone promotes the reaction [[Dietary Fats co-treated with the compound] results in increased positive regulation of cell size], in Adipose Tissue, Brown (PMID 28611668)
- Diethylhexyl Phthalate promotes the reaction [[[Streptozocin co-treated with Dietary Fats co-treated with the compound] affects serotonin biosynthetic process] which results in decreased abundance of Serotonin], in Brain (PMID 32303808)
- [Streptozocin co-treated with Dietary Fats co-treated with the compound] affects serotonin biosynthetic process, in Brain (PMID 32303808)
- [[Streptozocin co-treated with Dietary Fats co-treated with the compound] affects serotonin biosynthetic process] which results in decreased abundance of Serotonin, in Brain (PMID 32303808)
- Diethylhexyl Phthalate promotes the reaction [[Streptozocin co-treated with Dietary Fats co-treated with the compound] results in decreased superoxide dismutase activity], in Brain (PMID 32303808)
- [Streptozocin co-treated with Dietary Fats co-treated with the compound] results in decreased superoxide dismutase activity, in Brain (PMID 32303808)
- [Dietary Fats co-treated with the compound] results in increased triglyceride biosynthetic process, in Liver (PMID 28611668)
- [the compound co-treated with Dietary Fats co-treated with Streptozocin] results in increased triglyceride biosynthetic process, in Serum (PMID 31743741)
- [[the compound co-treated with Dietary Fats co-treated with Streptozocin] results in increased triglyceride biosynthetic process] which results in increased abundance of Triglycerides, in Serum (PMID 31743741)
- INT 131 inhibits the reaction [[Dietary Fats co-treated with the compound] results in increased triglyceride biosynthetic process], in Liver (PMID 28611668)
- Metformin inhibits the reaction [[[the compound co-treated with Dietary Fats co-treated with Streptozocin] results in increased triglyceride biosynthetic process] which results in increased abundance of Triglycerides], in Serum (PMID 31743741)
- perilla seed oil inhibits the reaction [[[the compound co-treated with Dietary Fats co-treated with Streptozocin] results in increased triglyceride biosynthetic process] which results in increased abundance of Triglycerides], in Serum (PMID 31743741)
- Rosiglitazone inhibits the reaction [[Dietary Fats co-treated with the compound] results in increased triglyceride biosynthetic process], in Liver (PMID 28611668)

Compound: Dietary Sugars (MeSH D000073417)
